iCstr1115FB23 (BioModels MODEL2304270002): Reactions with no subsystem (part 2 of 8)
Organism: Corynebacterium striatum
1047 reactions and 419 genes.

- H2O + Phosphatidylglycerol (dioctadec-11-enoyl, n-C18:1) -> 2-Acyl-sn-glycero-3-phosphoglycerol (n-C18:1) + H+ + Octadecenoate (n-C18:1) in the default. Phospholipase A1 (phosphatidylglycerol, n-C18:1) (periplasm), no gene assigned. MetaNetX MNXR102987.
- 2-Acyl-sn-glycero-3-phosphoglycerol (n-C18:1) (2agpg181_p) -> 2-Acyl-sn-glycero-3-phosphoglycerol (n-C18:1) (2agpg181_c) in the default. 2-Acyl-sn-glycero-3-phosphoglycerol (n-C18:1) transporter via facilitated diffusion (periplasm), no gene assigned. MetaNetX MNXR94770.
- ATP + CoA + H+ + Octadecenoate (n-C18:1) -> AMP + H+ + Octadecenoyl-CoA (n-C18:1CoA) + Diphosphate in the default. Fatty-acid-CoA ligase (octadecenoate transport via vectoral Co-A coupling), encoded by I6I72_RS05385 [I6I72_05385] or I6I72_RS05395 [I6I72_05395]. MetaNetX MNXR99173.
- Octadecenoyl-CoA (n-C18:1CoA) <-> Trans-Octadec-2-enoyl-CoA in the default. 3-cis-2-trans-enoyl-CoA isomerase (EC 5.3.3.8), encoded by I6I72_RS08000 [I6I72_08000]. MetaNetX MNXR96942.
- (S)-3-Hydroxyoctadecanoyl-CoA <-> H2O + Trans-Octadec-2-enoyl-CoA in the default. 3-hydroxyacyl-CoA dehydratase (3-hydroxyoctadecanoyl-CoA) (EC 4.2.1.134, 4.2.1.17), encoded by I6I72_RS08000 [I6I72_08000] or I6I72_RS02450 [I6I72_02450]. MetaNetX MNXR97893.
- H2O + Octadecenoyl-CoA (n-C18:1CoA) -> CoA + H+ + Octadecenoate (n-C18:1) in the default. Fatty-acid-CoA thioesterase (octadecenoate), encoded by I6I72_RS13045 [I6I72_13045]. MetaNetX MNXR99134.
- ATP + CoA + Octadecenoate (n-C18:1) -> AMP + Octadecenoyl-CoA (n-C18:1CoA) + Diphosphate in the default. Fatty acid  CoA ligase  octadecenoate, encoded by I6I72_RS05385 [I6I72_05385]. MetaNetX MNXR99168.
- ATP + 9 CoA + 7 FAD + 8 H2O + 8 NAD+ + Octadecenoate (n-C18:1) -> 9 Acetyl-CoA + AMP + 7 FADH2 + 22 H+ + 8 NADH + Diphosphate in the default. FAO10, encoded by I6I72_RS02425 [I6I72_02425] and I6I72_RS02460 [I6I72_02460]. MetaNetX MNXR99246.
- Acetyl-CoA + 17 H+ + 6 Malonyl CoA + 12 NADPH -> 6 CO2 + 7 CoA + 5 H2O + 12 NADP+ + Tetradecanoate (n-C14:0) in the default. B-ketoacyl synthetase (n-C14:0) (EC 2.3.1.41), encoded by fabG [I6I72_10525]. MetaNetX MNXR100917.
- 3 H+ + Malonyl CoA + 2 NADPH + Tetradecanoate (n-C14:0) -> CO2 + CoA + H2O + Hexadecanoate (n-C16:0) + 2 NADP+ in the default. Fatty acid synthase  n C160 (EC 2.3.1.85), encoded by I6I72_RS09555 [I6I72_09555] or I6I72_RS10000 [I6I72_10000]. MetaNetX MNXR99396.
- ATP + 8 CoA + 7 FAD + 7 H2O + Hexadecanoate (n-C16:0) + 7 NAD+ -> 8 Acetyl-CoA + AMP + 7 FADH2 + 21 H+ + 7 NADH + Diphosphate in the default. Fatty acid oxidation (n-C16:0), encoded by I6I72_RS02425 [I6I72_02425] and I6I72_RS02460 [I6I72_02460]. MetaNetX MNXR99257.
- Acetyl-CoA + 19 H+ + 7 Malonyl CoA + 13 NADPH -> 7 CO2 + 8 CoA + 6 H2O + Hexadecenoate (n-C16:1) + 13 NADP+ in the default. B-ketoacyl synthetase (n-C16:1), encoded by fabG [I6I72_10525]. MetaNetX MNXR100923.
- 2-Acyl-sn-glycero-3-phosphoethanolamine (n-C16:1) + ATP + Hexadecenoate (n-C16:1) -> AMP + Phosphatidylethanolamine (dihexadec-9enoyl, n-C16:1) + Diphosphate in the default. 2-acyl-glycerophospho-ethanolamine acyltransferase (n-C16:1), no gene assigned. MetaNetX MNXR94761.
- ATP + H2O + Phosphatidylethanolamine (dihexadec-9enoyl, n-C16:1) -> ADP + H+ + Phosphatidylethanolamine (dihexadec-9enoyl, n-C16:1) + Phosphate in the default. Phosphatidylethanolamine transport via ABC system (n-C16:1, periplasm), encoded by I6I72_RS08725 [I6I72_08725] or I6I72_RS10830 [I6I72_10830]. MetaNetX MNXR102445.
- H2O + Phosphatidylethanolamine (dihexadec-9enoyl, n-C16:1) -> 2-Acyl-sn-glycero-3-phosphoethanolamine (n-C16:1) + H+ + Hexadecenoate (n-C16:1) in the default. Phospholipase A1 (phosphatidylethanolamine, n-C16:1) (periplasm), no gene assigned. MetaNetX MNXR102978.
- 2-Acyl-sn-glycero-3-phosphoethanolamine (n-C16:1) (2agpe161_p) -> 2-Acyl-sn-glycero-3-phosphoethanolamine (n-C16:1) (2agpe161_c) in the default. 2-Acyl-sn-glycero-3-phosphoethanolamine (n-C16:1) transporter via facilitated diffusion (periplasm), no gene assigned. MetaNetX MNXR94754.
- ATP + CoA + H+ + Hexadecenoate (n-C16:1) -> AMP + H+ + Hexadecenoyl-CoA (n-C16:1CoA) + Diphosphate in the default. Fatty-acid-CoA ligase (hexadecenoate transport via vectoral Co-A coupling), encoded by I6I72_RS05385 [I6I72_05385] or I6I72_RS05395 [I6I72_05395]. MetaNetX MNXR99158.
- FAD + Hexadecenoyl-CoA (n-C16:1CoA) <-> FADH2 + (E)-hexadec-2-enoyl-CoA + 2 H+ in the default. Acyl CoA dehydrogenase  cis hexadec 9 enoyl CoA, no gene assigned.
- S 3 hydroxy 9Z hexadecenyl CoA <-> H2O + (E)-hexadec-2-enoyl-CoA in the default. 3 hydroxyacyl CoA dehydratase  3 hydroxy  9Z  hexadecenyl CoA, encoded by I6I72_RS02450 [I6I72_02450].
- Hexadecenoyl-CoA (n-C16:1CoA) <-> Trans-Hexadec-2-enoyl-CoA in the default. 3-cis-2-trans-enoyl-CoA isomerase (EC 5.3.3.8), encoded by I6I72_RS08000 [I6I72_08000]. MetaNetX MNXR96941.
- H2O + Hexadecenoyl-CoA (n-C16:1CoA) -> CoA + H+ + Hexadecenoate (n-C16:1) in the default. Fatty-acid-CoA thioesterase (hexadecenoate), encoded by I6I72_RS09560 [I6I72_09560] or I6I72_RS13045 [I6I72_13045]. MetaNetX MNXR99132.
- 2-Acyl-sn-glycero-3-phosphoglycerol (n-C16:1) + ATP + Hexadecenoate (n-C16:1) -> AMP + Phosphatidylglycerol (dihexadec-9-enoyl, n-C16:1) + Diphosphate in the default. 2-acyl-glycerophospho-glycerol acyltransferase (n-C16:1), no gene assigned. MetaNetX MNXR94775.
- ATP + H2O + Phosphatidylglycerol (dihexadec-9-enoyl, n-C16:1) -> ADP + H+ + Phosphatidylglycerol (dihexadec-9-enoyl, n-C16:1) + Phosphate in the default. Phosphatidylglycerol transport via ABC system (n-C16:1, periplasm), encoded by I6I72_RS08725 [I6I72_08725] or I6I72_RS10830 [I6I72_10830]. MetaNetX MNXR102520.
- H2O + Phosphatidylglycerol (dihexadec-9-enoyl, n-C16:1) -> 2-Acyl-sn-glycero-3-phosphoglycerol (n-C16:1) + H+ + Hexadecenoate (n-C16:1) in the default. Phospholipase A1 (phosphatidylglycerol, n-C16:1) (periplasm), no gene assigned. MetaNetX MNXR102985.
- 2-Acyl-sn-glycero-3-phosphoglycerol (n-C16:1) (2agpg161_p) -> 2-Acyl-sn-glycero-3-phosphoglycerol (n-C16:1) (2agpg161_c) in the default. 2-Acyl-sn-glycero-3-phosphoglycerol (n-C16:1) transporter via facilitated diffusion (periplasm), no gene assigned. MetaNetX MNXR94768.
- ATP + CoA + Hexadecenoate (n-C16:1) -> AMP + Hexadecenoyl-CoA (n-C16:1CoA) + Diphosphate in the default. Fatty acid  CoA ligase  hexadecenoate, encoded by I6I72_RS05385 [I6I72_05385]. MetaNetX MNXR99156.
- ATP + 8 CoA + 6 FAD + 7 H2O + Hexadecenoate (n-C16:1) + 7 NAD+ -> 8 Acetyl-CoA + AMP + 6 FADH2 + 19 H+ + 7 NADH + Diphosphate in the default. FAO11, encoded by I6I72_RS02425 [I6I72_02425] and I6I72_RS02460 [I6I72_02460]. MetaNetX MNXR99247.
- Acetyl-CoA + 20 H+ + 7 Malonyl CoA + 14 NADPH -> 7 CO2 + 8 CoA + 6 H2O + Hexadecanoate (n-C16:0) + 14 NADP+ in the default. B-ketoacyl synthetase (palmitate, n-C16:0) (EC 2.3.1.41, 2.3.1.85), encoded by fabG [I6I72_10525]. MetaNetX MNXR100924.
- 3 H+ + Hexadecanoate (n-C16:0) + Malonyl CoA + 2 NADPH -> CO2 + CoA + H2O + 2 NADP+ + Octadecanoate (n-C18:0) in the default. Fatty acid synthase  n C180 (EC 2.3.1.85), encoded by I6I72_RS09555 [I6I72_09555] or I6I72_RS10000 [I6I72_10000]. MetaNetX MNXR99402.
- 4 H+ + Hexadecanoate (n-C16:0) + Malonyl CoA + 3 NADPH + O2 -> CO2 + CoA + 3 H2O + 3 NADP+ + Octadecenoate (n-C18:1) in the default. Fatty acid synthase  n C181, encoded by I6I72_RS10000 [I6I72_10000]. MetaNetX MNXR99406.
- Acetyl-CoA + Cys-1D-myo-inositol 2-deoxy-D-glucopyranoside -> CoA + Mycothiol (reduced) + H+ in the default. Mycothiol synthase, encoded by mshD [I6I72_09610]. MetaNetX MNXR101740.
- Bimane + Mycothiol (reduced) -> Bimane conjugated mycothiol (mtb) + 2 H+ in the default. BMNMSHS, no gene assigned. MetaNetX MNXR96312.
- Bimane conjugated mycothiol (mtb) + H2O -> Acetyl-cystine-bimane + 1D-myo-inositol 2-deoxy-D-glucopyranoside in the default. MSHAMID, encoded by mca [I6I72_02200]. MetaNetX MNXR101738.
- Acetyl-cystine-bimane (acysbmn_c) <-> Acetyl-cystine-bimane (acysbmn_e) in the default. ACYSBMNt, no gene assigned. MetaNetX MNXR95428.
- ATP + L-Cysteine + 1D-myo-inositol 2-deoxy-D-glucopyranoside -> AMP + Cys-1D-myo-inositol 2-deoxy-D-glucopyranoside + H+ + Diphosphate in the default. Cys-1D-myo-inositol 2-deoxy-D-glucopyranoside synthase, encoded by mshC [I6I72_00495]. MetaNetX MNXR96721.
- 2 Mycothiol (reduced) + NADP+ <-> H+ + Mycothiol (oxidized - dimer) + NADPH in the default. MYCTR, encoded by mtr [I6I72_12250]. MetaNetX MNXR101792.
- Oxidized glutathione + 2 Mycothiol (reduced) -> 2 Reduced glutathione + Mycothiol (oxidized - dimer) in the default. MYCTR2, encoded by mtr [I6I72_12250]. MetaNetX MNXR101793.
- Reduced glutathione + Methylglyoxal -> (R)-S-Lactoylglutathione in the default. GLYCS_I, encoded by I6I72_RS13120 [I6I72_13120].
- H2O + (R)-S-Lactoylglutathione -> Reduced glutathione + H+ + L-Lactate in the default. GLYCS_II, encoded by I6I72_RS06605 [I6I72_06605].
- Glutaredoxin (oxidized) + 2 Reduced glutathione -> Glutaredoxin (reduced) + Oxidized glutathione in the default. Glutaredoxin reductase (EC 1.8.4.2), no gene assigned. MetaNetX MNXR100431.
- ADP + Glutaredoxin (reduced) -> DADP + Glutaredoxin (oxidized) + H2O in the default. Ribonucleoside-diphosphate reductase (ADP) (glutaredoxin), encoded by nrdF [I6I72_10490] or (nrdE [I6I72_09835] and nrdF [I6I72_09845]) or (nrdE [I6I72_09835] and nrdF [I6I72_10490]) or (nrdF [I6I72_10490] and nrdE [I6I72_10495]). MetaNetX MNXR104061.
- DAMP + DATP <-> 2 DADP in the default. Adenylate kinase (d form), no gene assigned. MetaNetX MNXR95454.
- GDP + Glutaredoxin (reduced) -> DGDP + Glutaredoxin (oxidized) + H2O in the default. Ribonucleoside-diphosphate reductase (GDP) (glutaredoxin), encoded by nrdF [I6I72_10490] or (nrdE [I6I72_09835] and nrdF [I6I72_09845]) or (nrdE [I6I72_09835] and nrdF [I6I72_10490]) or (nrdF [I6I72_10490] and nrdE [I6I72_10495]). MetaNetX MNXR104063.
- CDP + Glutaredoxin (reduced) -> DCDP + Glutaredoxin (oxidized) + H2O in the default. Ribonucleoside-diphosphate reductase (CDP) (glutaredoxin), encoded by nrdF [I6I72_10490] or (nrdE [I6I72_09835] and nrdF [I6I72_09845]) or (nrdE [I6I72_09835] and nrdF [I6I72_10490]) or (nrdF [I6I72_10490] and nrdE [I6I72_10495]). MetaNetX MNXR104065.
- Glutaredoxin (reduced) + UDP -> DUDP + Glutaredoxin (oxidized) + H2O in the default. Ribonucleoside-diphosphate reductase (UDP) (glutaredoxin), encoded by nrdF [I6I72_10490] or (nrdE [I6I72_09835] and nrdF [I6I72_09845]) or (nrdE [I6I72_09835] and nrdF [I6I72_10490]) or (nrdF [I6I72_10490] and nrdE [I6I72_10495]). MetaNetX MNXR104067.
- ATP + Reduced glutathione + H2O -> ADP + Reduced glutathione + H+ + Phosphate in the default. Glutathione export via ABC system (cytoplasm to periplasm), encoded by I6I72_RS06990 [I6I72_06990] or I6I72_RS00045 [I6I72_00045]. Rhea 29787, 29788; MetaNetX MNXR100447.
- ATP + Reduced glutathione + H2O -> ADP + Reduced glutathione + H+ + Phosphate in the default. Reduced glutathione via ABC system (periplasm), encoded by (I6I72_RS10795 [I6I72_10795] and I6I72_RS10800 [I6I72_10800] and I6I72_RS05865 [I6I72_05865]) or (I6I72_RS10315 [I6I72_10315] and I6I72_RS10795 [I6I72_10795] and I6I72_RS10800 [I6I72_10800] and I6I72_RS05865 [I6I72_05865]) or (I6I72_RS10795 [I6I72_10795] and I6I72_RS10800 [I6I72_10800] and I6I72_RS05850 [I6I72_05850] and I6I72_RS05865 [I6I72_05865]). Rhea 29787, 29788; MetaNetX MNXR100448.
- L-Lactate (lac__L_e) <-> L-Lactate (lac__L_c) in the default. LACLt2, encoded by I6I72_RS01595 [I6I72_01595].
- 2 Ferricytochrome c C42H52FeN8O6S2 + L-Lactate -> 2 Ferrocytochrome c C42H53FeN8O6S2 + Pyruvate + 6 H+ in the default. L LACD, encoded by I6I72_RS02905 [I6I72_02905]. MetaNetX MNXR101095.
- 2 Ferrocytochrome c C42H53FeN8O6S2 + 0.5 O2 + 6 H+ -> 2 Ferricytochrome c C42H52FeN8O6S2 + H2O in the default. CYO1b, encoded by ctaD [I6I72_09850] and ctaC [I6I72_11515] and I6I72_RS00680 [I6I72_00680] and ctaE [I6I72_11525]. MetaNetX MNXR96966.
- H2O + Pyruvate + Ubiquinone-8 -> Acetate + CO2 + Ubiquinol-8 in the default. Pyruvate oxidase, encoded by I6I72_RS09475 [I6I72_09475]. Rhea 29167, 29168; MetaNetX MNXR103067.
- H+ + Pyruvate -> Acetaldehyde + CO2 in the default. Pyruvate decarboxylase (EC 4.1.1.1), encoded by I6I72_RS10730 [I6I72_10730]. Rhea 45484, 45485; KEGG R00224; MetaNetX MNXR103379.
- L-Lactate + Ubiquinone-8 -> Pyruvate + Ubiquinol-8 in the default. L-Lactate dehydrogenase (ubiquinone) (EC 1.1.2.3), encoded by I6I72_RS02905 [I6I72_02905] or (I6I72_RS01600 [I6I72_01600] and I6I72_RS01605 [I6I72_01605] and I6I72_RS01610 [I6I72_01610]). MetaNetX MNXR101273.
- L-Lactate + Menaquinone 8 -> Menaquinol 8 + Pyruvate in the default. L-Lactate dehydrogenase (menaquinone) (EC 1.1.2.3), encoded by I6I72_RS02905 [I6I72_02905] or (I6I72_RS01600 [I6I72_01600] and I6I72_RS01605 [I6I72_01605] and I6I72_RS01610 [I6I72_01610]). MetaNetX MNXR101275.
- 2 H+ + Menaquinol 8 + 0.5 O2 -> H2O + 2 H+ + Menaquinone 8 in the default. CYTBD2, encoded by cydC [I6I72_09650] and I6I72_RS09655 [I6I72_09655] and cydB [I6I72_09660] and I6I72_RS09665 [I6I72_09665]. MetaNetX MNXR97032.
- FADH2 + Menaquinone 8 + 2 H+ -> FAD + Menaquinol 8 in the default. Menaquinone:FAD oxidoreductase, encoded by I6I72_RS08800 [I6I72_08800]. MetaNetX MNXR99213.
- 2 H+ + Menaquinol 8 + 0.5 O2 -> H2O + 2 H+ + Menaquinone 8 in the default. Cytochrome oxidase bd (menaquinol-8: 2 protons) (periplasm), encoded by I6I72_RS07140 [I6I72_07140] and I6I72_RS05955 [I6I72_05955]. MetaNetX MNXR97032.
- Formate + 2 H+ + Menaquinone 8 -> CO2 + H+ + Menaquinol 8 in the default. Formate Dehydrogenase (menaquinone-8) (periplasm), encoded by I6I72_RS01990 [I6I72_01990] or fdnG [I6I72_01995] or (I6I72_RS01990 [I6I72_01990] and fdnG [I6I72_01995]). MetaNetX MNXR99480.
- 2 H+ + Menaquinol 8 + Nitrate -> H2O + 2 H+ + Menaquinone 8 + Nitrite in the default. Nitrate reductase (Menaquinol-8), encoded by I6I72_RS01520 [I6I72_01520] and narH [I6I72_01525] and narJ [I6I72_01530] and narI [I6I72_01535]. Rhea 29139, 29140; MetaNetX MNXR101988.
- Formate + 2 H+ + Menaquinone 8 -> CO2 + H+ + Menaquinol 8 in the default. Formate Dehydrogenase (menaquinone-8) (periplasm) (EC 1.2.2.1), encoded by I6I72_RS01990 [I6I72_01990] and fdnG [I6I72_01995]. MetaNetX MNXR99481.
- 2 H+ + 3 Menaquinol 8 + Nitrite -> 2 H2O + 3 Menaquinone 8 + Ammonium in the default. Nitrite Reductase (Menaquinole-8, periplasm), encoded by nrfD [I6I72_01985]. Rhea 29163, 29164; MetaNetX MNXR102065.
- Formate + 3 H+ + Menaquinone 8 -> CO2 + 2 H+ + Menaquinol 8 in the default. Formate Dehydrogenase (menaquinone-8) (periplasm) 2 protons (EC 1.2.2.1), encoded by fdnG [I6I72_01995]. MetaNetX MNXR99482.
- Glycolate + Menaquinone 8 -> Glyoxylate + Menaquinol 8 in the default. Glycolate oxidase, encoded by I6I72_RS01730 [I6I72_01730]. MetaNetX MNXR100340.
- Hydrogen + 2 H+ + Menaquinone 8 -> 2 H+ + Menaquinol 8 in the default. Hydrogenase (menaquinone8: 2 protons), encoded by tsaD [I6I72_04530]. Rhea 29051, 29052; MetaNetX MNXR100754.
- L-Malate + Menaquinone 8 -> Menaquinol 8 + Oxaloacetate in the default. Malate dehydrogenase (menaquinone 8 as acceptor), encoded by mqo [I6I72_12260]. Rhea 29087, 29088; MetaNetX MNXR101441.
- Nitrite (no2_c) <-> Nitrite (no2_e) in the default. Nitrite transport, extracellular, encoded by I6I72_RS04750 [I6I72_04750]. Rhea 28983, 28984; MetaNetX MNXR101912.
- H+ (h_e) + Nitrite (no2_e) -> H+ (h_c) + Nitrite (no2_c) in the default. Nitrite transport in via proton symport, reversible, encoded by I6I72_RS04750 [I6I72_04750]. MetaNetX MNXR101984.
- Nitrite (no2_c) + Nitrate (no3_p) -> Nitrite (no2_p) + Nitrate (no3_c) in the default. Nitrate transport in via nitrite antiport (periplasm), encoded by I6I72_RS01515 [I6I72_01515]. Rhea 28743, 28744; MetaNetX MNXR101995.
- H+ (h_p) + Nitrite (no2_p) -> H+ (h_c) + Nitrite (no2_c) in the default. Nitrite transport in via proton symport, reversible (periplasm), encoded by I6I72_RS01515 [I6I72_01515]. MetaNetX MNXR101984.
- 2 H+ + Nitrite + 3 Ubiquinol-8 -> 2 H2O + Ammonium + 3 Ubiquinone-8 in the default. Nitrite Reductase (Ubiquinole-8, periplasm), encoded by nrfD [I6I72_01985]. Rhea 29155, 29156; MetaNetX MNXR102064.
- 2 H+ + Nitrate + Ubiquinol-8 -> H2O + 2 H+ + Nitrite + Ubiquinone-8 in the default. Nitrate reductase (Ubiquinol-8), encoded by narI [I6I72_01535] or (I6I72_RS01520 [I6I72_01520] and narH [I6I72_01525] and narJ [I6I72_01530] and narI [I6I72_01535]). Rhea 29147, 29148; MetaNetX MNXR101986.
- L-Lactate + Menaquinone 7 -> Menaquinol 7 + Pyruvate in the default. Lactate-quinone oxidoreductase, encoded by mqo [I6I72_12260].
- 2 H+ + Menaquinol 7 + 0.5 O2 -> H2O + 2 H+ + Menaquinone 7 in the default. Menaquinol oxidase  71 protons, no gene assigned. MetaNetX MNXR97037.
- L-Malate + Menaquinone 7 -> Menaquinol 7 + Oxaloacetate in the default. Malate dehydrogenase (menaquinone 7 as acceptor), encoded by mqo [I6I72_12260].
- 4 H+ + Malonyl CoA + 3 NADPH + O2 + Tetradecanoate (n-C14:0) -> CO2 + CoA + 3 H2O + Hexadecenoate (n-C16:1) + 3 NADP+ in the default. Fatty acid synthase  n C161, encoded by I6I72_RS10000 [I6I72_10000]. MetaNetX MNXR99400.
- Dihydrolipoamide + NAD+ -> H+ + Lipoamide + NADH in the default. Pyruvate dehydrogenase (dihydrolipoamide dehydrogenase) reversible (EC 1.8.1.4), encoded by lpdA [I6I72_05605]. Rhea 33059, 33060; KEGG R01698; MetaNetX MNXR100066.
- 2-Oxoglutarate + H+ + Lipoamide <-> CO2 + S Succinyldihydrolipoamide in the default. Oxoglutarate dehydrogenase (lipoamide) (EC 1.2.4.2), encoded by I6I72_RS01785 [I6I72_01785]. MetaNetX MNXR95657.
- CoA + S Succinyldihydrolipoamide -> Dihydrolipoamide + Succinyl-CoA in the default. Oxoglutarate dehydrogenase (dihydrolipoamide S-succinyltransferase) (EC 2.3.1.61), encoded by sucB [I6I72_11475]. MetaNetX MNXR95656.
- Succinate (succ_c) + D-tartrate (tartr__D_p) <-> Succinate (succ_p) + D-tartrate (tartr__D_c) in the default. Succinate:D-tartrate antiporter (periplasm), encoded by I6I72_RS00030 [I6I72_00030]. Rhea 34763, 34764; MetaNetX MNXR104642.
- Gly-Gln + H2O <-> L-Glutamine + Glycine in the default. Aminopeptidase, encoded by I6I72_RS13265 [I6I72_13265].
- D-Fructose 6-phosphate + L-Glutamine -> D-Glucosamine 6-phosphate + L-Glutamate in the default. Glutamine-fructose-6-phosphate transaminase (EC 2.6.1.16), encoded by glmS [I6I72_04565]. MetaNetX MNXR100107.
- Gly glu L + H2O <-> L-Glutamate + Glycine in the default. Aminopeptidase, encoded by I6I72_RS13265 [I6I72_13265].
- L-2,4-Diaminobutanoate + 2-Oxoglutarate <-> L-Aspartate 4-semialdehyde + L-Glutamate in the default. DABA aminotransferase, no gene assigned.
- ATP + L-Glutamate + TRNA (Glu) -> AMP + L-Glutamyl-tRNA(Glu) + Diphosphate in the default. Glutamyl-tRNA synthetase, encoded by gltX [I6I72_00995].
- L-Glutamate + O-Phospho-L-serine + H+ -> N-(1-amino-1-carboxy-2-ethyl)-glutamic acid + Phosphate in the default. N-(1-amino-1-carboxy-2-ethyl)-glutamic acid Synthase, encoded by I6I72_RS04985 [I6I72_04985].
- H2O + N-(1-amino-1-carboxy-2-ethyl)-glutamic acid + NAD+ -> 2,3-diaminopropionate + 2-Oxoglutarate + 3 H+ + NADH in the default. DAPAS, no gene assigned.
- 2,3-diaminopropionate + H2O + H+ -> 2 Ammonium + Pyruvate in the default. 2,3-diaminopropionate amonnia lyase (EC 4.3.1.15), no gene assigned. Rhea 22084, 22085; KEGG R00195; MetaNetX MNXR97138.
- (S)-2-Hydroxyglutarate + NAD+ <-> 2-Oxoglutarate + H+ + NADH in the default. (S)-alpha-hydroxyglutarate dehydrogenase (EC 1.1.1.272, 1.1.1.399), encoded by I6I72_RS10845 [I6I72_10845]. MetaNetX MNXR95630.
- 1,5-Diaminopentane + 2-Oxoglutarate -> L-Glutamate + H2O + Piperideine in the default. Cadaverine aminotranferase, no gene assigned. MetaNetX MNXR97139.
- Glyceraldehyde 3-phosphate + L-Glutamine + D-Ribulose 5-phosphate <-> L-Glutamate + 3 H2O + H+ + Phosphate + Pyridoxal 5'-phosphate in the default. Pyridoxal 5-phosphate synthase (EC 4.3.3.6), encoded by pdxT [I6I72_04250] and pdxS [I6I72_04255]. KEGG R07456; MetaNetX MNXR103369.
- 2 H2O + NAD+ + Piperideine -> 5-Aminopentanoate + 2 H+ + NADH in the default. Piperideine dehydrogenase (EC 1.5.1), no gene assigned. MetaNetX MNXR103138.
- 2-Oxoglutarate + CoA + 2 Oxidized ferredoxin -> CO2 + 2 Reduced ferredoxin + 3 H+ + Succinyl-CoA in the default. MNXR84838, encoded by I6I72_RS01785 [I6I72_01785].
- 2-C-methyl-D-erythritol 2,4-cyclodiphosphate + 2 Reduced ferredoxin + 6 H+ -> 2 Oxidized ferredoxin + H2O + (2E)-4-hydroxy-3-methylbut-2-en-1-yl diphosphate in the default. HMEDS, encoded by ispG [I6I72_12235].
- (2E)-4-hydroxy-3-methylbut-2-en-1-yl diphosphate + NADH -> H2O + Isopentenyl diphosphate + NAD+ + 2 H+ in the default. HMEDR, encoded by I6I72_RS02085 [I6I72_02085].
- Farnesyl diphosphate + 7 Isopentenyl diphosphate + H+ -> (E,E,E,E,E,E,E,Z,Z) Decaprenyl diphosphate + 7 Diphosphate in the default. DCPDPS, no gene assigned. MetaNetX MNXR97190.
- (E,E,E,E,E,E,E,Z,Z) Decaprenyl diphosphate + Isopentenyl diphosphate -> Diphosphate + Undecaprenyl diphosphate in the default. UDPDPS2, encoded by I6I72_RS10990 [I6I72_10990]. MetaNetX MNXR105053.
- H2O + Undecaprenyl diphosphate -> H+ + Phosphate + Undecaprenyl phosphate in the default. Undecaprenyl-diphosphatase, encoded by I6I72_RS00500 [I6I72_00500]. Rhea 17069, 17070; MetaNetX MNXR105042.
- Undecaprenyl phosphate + UDP-N-acetylmuramoyl-L-alanyl-D-glutamyl-meso-2,6-diaminopimeloyl-D-alanyl-D-alanine -> Undecaprenyl-diphospho-N-acetylmuramoyl-L-alanyl-D-glutamyl-meso-2,6-diaminopimeloyl-D-alanyl-D-alanine + UMP + H+ in the default. Phospho-N-acetylmuramoyl-pentapeptide-transferase (meso-2,6-diaminopimelate) (EC 2.7.8.13), encoded by mraY [I6I72_11650]. MetaNetX MNXR102373.
- Geranylgeranyl diphosphate + 7 Isopentenyl diphosphate + H+ -> 7 Diphosphate + Undecaprenyl diphosphate in the default. IPDPUDCT, encoded by I6I72_RS10990 [I6I72_10990].
- All trans Decaprenyl diphosphate + Isopentenyl diphosphate + H+ -> Diphosphate + Undecaprenyl diphosphate in the default. Undecaprenyl-diphosphate synthase, encoded by I6I72_RS10990 [I6I72_10990]. MetaNetX MNXR105052.
- 2-Oxoglutarate + H+ -> CO2 + Succinic semialdehyde in the default. 2 oxoglutarate decarboxylase (EC 4.1.1.71), encoded by I6I72_RS01785 [I6I72_01785] or I6I72_RS03535 [I6I72_03535] or menD [I6I72_05105]. Rhea 10524, 10525; KEGG R00272; MetaNetX MNXR102243.
- Gly-Met + H2O <-> Glycine + L-Methionine in the default. Aminopeptidase, encoded by I6I72_RS13265 [I6I72_13265].
- Glycylphenylalanine + H2O <-> Glycine + L-Phenylalanine in the default. Gly-Phe aminopeptidase, encoded by I6I72_RS13265 [I6I72_13265].
- Gly-Tyr + H2O <-> Glycine + L-Tyrosine in the default. Gly-Try aminopeptidase, encoded by I6I72_RS13265 [I6I72_13265].
- Glycine (gly_c) <-> Glycine (gly_p) in the default. Glycine transport via facillitated diffusion, no gene assigned.
- ATP + Glycine + H2O -> ADP + Glycine + H+ + Phosphate in the default. Glycine transport via ABC system, encoded by gluA [I6I72_12500]. MetaNetX MNXR100367.
- Glycine + H2O + O2 -> Glyoxylate + Hydrogen peroxide + H+ + Ammonia in the default. Glycine oxidase, encoded by thiO [I6I72_12120].
- ATP + L-Cysteine + 1-deoxy-D-xylulose 5-phosphate + L-Tyrosine -> 4-Hydroxy-benzyl alcohol + 4-Methyl-5-(2-phosphoethyl)-thiazole + L-Alanine + AMP + CO2 + H2O + H+ + Diphosphate in the default. Thiazole phosphate synthesis, encoded by I6I72_RS12110 [I6I72_12110] or I6I72_RS02135 [I6I72_02135]. MetaNetX MNXR104858.
- 4-Hydroxy-benzyl alcohol (4hba_e) <-> 4-Hydroxy-benzyl alcohol (4hba_c) in the default. MNXR68734, no gene assigned.
- S-Adenosyl-L-methionine + ATP + L-Cysteine + 1-deoxy-D-xylulose 5-phosphate + NADPH + L-Tyrosine + H+ -> 4-Methyl-5-(2-phosphoethyl)-thiazole + L-Alanine + AMP + CO2 + 4-Cresol + 5'-Deoxyadenosine + 2 H2O + L-Methionine + NADP+ + Diphosphate in the default. Thiazole phosphate synthesis, encoded by thiO [I6I72_12120].
- 4-Cresol (4crsol_c) -> 4-Cresol (4crsol_e) in the default. Cresol transport via diffusion, no gene assigned.
- 5'-Deoxyadenosine + H2O -> 5'-deoxyribose + Adenine in the default. 5'-deoxyadenosine nuclosidase, no gene assigned. Rhea 29859, 29860; MetaNetX MNXR95069.
- 5'-deoxyribose (5drib_c) -> 5'-deoxyribose (5drib_e) in the default. 5-Deoxy-D-ribose transport by diffusion, no gene assigned.
- Adenosine + Phosphate <-> Adenine + Alpha-D-Ribose 1-phosphate in the default. Purine-nucleoside phosphorylase (Adenosine), encoded by deoD [I6I72_11135].
- Deoxyadenosine + Phosphate <-> 2-Deoxy-D-ribose 1-phosphate + Adenine in the default. Purine-nucleoside phosphorylase (Deoxyadenosine), encoded by deoD [I6I72_11135].
- Deoxyuridine + Phosphate <-> 2-Deoxy-D-ribose 1-phosphate + Uracil in the default. Deoxyuridine phosphorylase, encoded by deoD [I6I72_11135].
- Deoxyguanosine + Phosphate <-> 2-Deoxy-D-ribose 1-phosphate + Guanine in the default. Purine-nucleoside phosphorylase (Deoxyguanosine), encoded by deoD [I6I72_11135].
- Deoxyinosine + Phosphate <-> 2-Deoxy-D-ribose 1-phosphate + Hypoxanthine in the default. Purine-nucleoside phosphorylase (Deoxyinosine), encoded by deoD [I6I72_11135].
- Inosine + Phosphate <-> Hypoxanthine + Alpha-D-Ribose 1-phosphate in the default. Purine-nucleoside phosphorylase (Inosine), encoded by deoD [I6I72_11135].
- Phosphate + N Ribosylnicotinamide <-> Nicotinamide + Alpha-D-Ribose 1-phosphate + H+ in the default. Purine-nucleoside phosphorylase, encoded by deoD [I6I72_11135].
- Phosphate + Xanthosine <-> Alpha-D-Ribose 1-phosphate + Xanthine in the default. Purine-nucleoside phosphorylase (Xanthosine), encoded by deoD [I6I72_11135].
- Alpha-D-Ribose 5-phosphate + Uracil -> H2O + Pseudouridine 5 phosphate in the default. Pseudouridylate synthase, encoded by I6I72_RS11755 [I6I72_11755]. MetaNetX MNXR103310.
- Alpha-D-Ribose 5-phosphate + Uracil <-> H2O + Pseudouridine 5 phosphate in the default. YUMP synthetase, encoded by I6I72_RS08280 [I6I72_08280] or I6I72_RS11755 [I6I72_11755] or truB [I6I72_12350] or truA [I6I72_04645]. MetaNetX MNXR103310.
- L-Homocysteine + 5 Methyltetrahydropteroyltri L glutamate C25H36N8O12 <-> Tetrahydropteroyltri L glutamate C24H34N8O12 + L-Methionine in the default. MS_1, no gene assigned.
- L-Phenylalanine <-> D-phenylalanine in the default. Phenylalanine racemase, no gene assigned.
- FAD + H2O + D-phenylalanine -> FADH2 + Ammonium + Phenylpyruvate + 2 H+ in the default. D Amino acid dehydrogenase  phe D, encoded by I6I72_RS12715 [I6I72_12715].
- Dihydroxyacetone phosphate + L-Glutamine + D-Ribulose 5-phosphate -> L-Glutamate + 3 H2O + H+ + Phosphate + Pyridoxal 5'-phosphate in the default. PDBL_3, encoded by pdxT [I6I72_04250] and pdxS [I6I72_04255].
- Dihydroxyacetone phosphate + L-Glutamine + Alpha-D-Ribose 5-phosphate -> L-Glutamate + 3 H2O + H+ + Phosphate + Pyridoxal 5'-phosphate in the default. PDBL_4, encoded by pdxT [I6I72_04250] and pdxS [I6I72_04255].
- Glyceraldehyde 3-phosphate + L-Glutamine + Alpha-D-Ribose 5-phosphate -> L-Glutamate + 3 H2O + H+ + Phosphate + Pyridoxal 5'-phosphate in the default. Pyridoxal-5-phosphate synthase, encoded by pdxT [I6I72_04250] or (pdxT [I6I72_04250] and pdxS [I6I72_04255]). MetaNetX MNXR103011.
- ATP + N2-Formyl-N1-(5-phospho-D-ribosyl)glycinamide + L-Glutamine + H2O -> ADP + 2-(Formamido)-N1-(5-phospho-D-ribosyl)acetamidine + L-Glutamate + H+ + Phosphate in the default. Phosphoribosylformylglycinamidine synthase (EC 6.3.5.3), encoded by I6I72_RS09530 [I6I72_09530]. Rhea 17129, 17130; MetaNetX MNXR138721.
- ATP + 2-(Formamido)-N1-(5-phospho-D-ribosyl)acetamidine -> ADP + 5-amino-1-(5-phospho-D-ribosyl)imidazole + Phosphate in the default. Phosphoribosylaminoimidazole synthase (EC 6.3.3.1), encoded by purM [I6I72_09575]. Rhea 23032, 23033; MetaNetX MNXR138720.